MNXR107073: methylguanidine amidinohydrolase

Reaction: urea + methylamine = methylguanidine + H2O
Mass and charge balanced.
Compounds:
- urea (MNXM117; chebi:16199), CH4N2O, charge 0, SMILES [H]N([H])C(=O)N([H])[H]
- methylamine (MNXM255; chebi:59338), CH6N, charge 1, SMILES [H]C([H])([H])[N+]([H])([H])[H]
- methylguanidine (MNXM4043; chebi:57840), C2H8N3, charge 1, SMILES CNC(N)=[NH2+]
- H2O (WATER; mnx:WATER), H2O, charge 0, SMILES [H]O[H]
EC numbers: 3.5.3.16 (methylguanidinase)

The same reaction in each source database:
- KEGG R01589 (methylguanidine amidinohydrolase): Methylguanidine + H2O <=> Methylamine + Urea
- MetaCyc METHYLGUANIDINASE-RXN: H2O + methylguanidinium => urea + methylamine
- Rhea 11764: methylguanidine + H2O = urea + methylamine
- ModelSEED rxn01162 (Methylguanidine amidinohydrolase; R01589; methylguanidinase; methylguanidine amidinohydrolase; methylguanidine hydrolase): H2O + Methylguanidine = Urea + Methanamine
